Reaction: S-adenosyl-L-homocysteine (MNXM1102167) + 2 H(+) (MNXM1) + dimethylarsinate (MNXM3979) = S-adenosyl-L-methionine (MNXM1363767) + methylarsonous acid (MNXM732490)
Mass and charge balanced.
Compounds:
- S-adenosyl-L-homocysteine (MNXM1102167; chebi:57856), C14H20N6O5S, charge 0, SMILES NC1=NC=NC2=C1N=CN2[C@@H]1O[C@H](CSCC[C@H]([NH3+])C(=O)[O-])[C@@H](O)[C@H]1O
- H(+) (MNXM1; mnx:PROTON), H, charge 1, SMILES [H+]
- dimethylarsinate (MNXM3979; chebi:16223), C2H6AsO2, charge -1, SMILES C[As](C)(=O)[O-]
- S-adenosyl-L-methionine (MNXM1363767; chebi:59789), C15H23N6O5S, charge 1, SMILES C[S+](CC[C@H]([NH3+])C(=O)[O-])C[C@H]1O[C@@H](N2C=NC3=C2N=CN=C3N)[C@H](O)[C@@H]1O
- methylarsonous acid (MNXM732490; chebi:17826), CH5AsO2, charge 0, SMILES [H]O[As](O[H])C([H])([H])[H]

The same reaction in each source database:
- Rhea: methylarsonous acid + S-adenosyl-L-methionine = dimethylarsinate + S-adenosyl-L-homocysteine + 2 H(+)
- ModelSEED: S-Adenosyl-L-methionine + Methylarsonite = S-Adenosyl-homocysteine + 2 H+ + Cacodylate

Names: S-adenosyl-L-methionine:methylarsonite As-methyltransferase; R05756; S-adenosyl-L-methionine:arsenic(III) methyltransferase; S-adenosyl-L-methionine:arsenite As-methyltransferase; arsenite methyltransferase; methylarsonite methyltransferase
EC numbers: 2.1.1.137 (arsenite methyltransferase)
Source identifiers: Rhea 11684, ModelSEED rxn06966
MetaNetX MNXR149316
